Organism: Homo sapiens
Source: CORUM
Cell line: HEK293T cells
Purification: two hybrid array; fluorescence microscopy
Reference: PMID 12019269

Subunits (3):
- CASP1 (caspase 1): Caspase-1
- NLRP12 (NLR family pyrin domain containing 12): NACHT, LRR and PYD domains-containing protein 12
- PYCARD (PYD and CARD domain containing): Apoptosis-associated speck-like protein containing a CARD

Complex: NLRP12 inflammasome
Synonyms: CASP1-NLRP12-PYCARD inflammasome complex
Functions: pattern recognition receptor signaling pathway; defense response; positive regulation of interleukin-1 beta production; innate immune response; positive regulation of inflammatory response; positive regulation of NF-kappaB transcription factor activity; canonical inflammasome complex; pyroptotic inflammatory response; cytokine precursor processing
